Blockage of phagosome acidification

Organism: Homo sapiens
Source: Reactome R-HSA-9636467; GO: symbiont-mediated suppression of host innate immune response (GO:0052170)

Part of: Suppression of phagosomal maturation

Acidification of the phagosome occurs by insertion of ATPases into the phagosomal membrane in preparation for fusion with lysosomes. The pH of phagosomes containing Mtb never drops below 6.5 due to Mtb interfering with several acidification mechanisms (Queval et al. 2017).
PMID: 28954234

Steps:

Step 1. PtpA binds ATP6V1H
The H subunit of human cytosolic ATPase (ATP6V1H) binds to the Mtb probable low molecular weight protein-tyrosine phosphatase (ptpA), directly impairing ATPase trafficking to the phagosome (Wong et al. 2011).
Reaction: ATP6V1H + PtpA => PtpA:ATP6V1H
Takes place in: cytosol
Where:
  PtpA:ATP6V1H = complex of ATP6V1H, PtpA
PMID: 22087003

Genes (1): ATP6V1H
Mycobacterium tuberculosis H37Rv genes: ptpA